One subsystem of OptFlux repository model AraGEM, a genome-scale metabolic model of Arabidopsis thaliana: 1 reaction.

- L-Threonyl-tRNA(Thr)_c [cytosol] => L-Threonine_biomass [biomass] + tRNA(Thr)_c [cytosol]. Bc11, no gene assigned.

Subsystem: Threonine drain